NCSTN: pathway-derived functional interactions
Reactome functional interaction network. Organism: Homo sapiens.

NCSTN acts on [activation, catalysis] NOTCH1, NOTCH2, NOTCH3, NOTCH4, TRAF6.
NCSTN acts on [activation] CNTN1, CNTN6, CTNNB1, DLL1, DLL4, DNER, DTX1, FBXW11, SDC3, SORT1, ZNF274.
NCSTN acts on [catalysis] APP, CD44, CDH1, CDH3, EPHB1, EPHB2, EPHB3, EPHB4, EPHB6, ERBB4, ITGB3BP, LRP1, LRP1B, LRP2, LRP3, LRP4, LRP5, LRP6, NGF, NGFR, TGFBR3, YBX1.
NCSTN is functionally linked, without direction, to [same complex, shared input] APH1B, PSEN1, PSEN2, PSENEN.
NCSTN is functionally linked, without direction, to [same complex] APH1A.